Possible Homo sapiens genes, matched automatically to the figure's text: TAL1

Caption: Main metabolic pathways related to xylitol production in filamentous fungi and yeasts. Xylose is sequentially converted into xylitol, xylulose, and xylulose‐5 phosphate by xylose reductase, xylitol dehydrogenase, and xylulokinase, respectively, and then enters the pentose phosphate pathway in the form of xylose‐5 phosphate. The NADPH needed for xylose reduction is mainly generated from the glucose metabolism through the pentose phosphate pathway.
Paper: Production of xylitol by Saccharomyces cerevisiae using waste xylose mother liquor and corncob residues. Yao He, et al. Microb Biotechnol. 2021 Sep;14(5):2059-2071. PMC8449662, F1
Pathway figure: Production of xylitol by Saccharomyces cerevisiae using waste xylose mother liquor and corncob residues
